2'-N-hydroxy-nocardicin c (cpd35107) in ModelSEED biochemistry

formula C23H25N4O9, charge -1, mass 501.472; SMILES [NH3+][C@H](CCOc1ccc([C@@H](NO)C(=O)N[C@H]2CN([C@@H](C(=O)[O-])c3ccc(O)cc3)C2=O)cc1)C(=O)[O-]; InChIKey KEGRGCMKZOXTFH-FCGDIQPGSA-M

MetaCyc CPD-19207

Formed in:
- O2 + H+ + Nocardicin C + 2 Reduced-ferredoxins <=> H2O + 2 Oxidized-ferredoxins + 2'-N-hydroxy-nocardicin c (rxn48566)
Consumed in:
- O2 + 2 H+ + 2 Reduced-ferredoxins + 2'-N-hydroxy-nocardicin c <=> H2O + 2 Oxidized-ferredoxins + 2'-N,N-dihydroxy-nocardicin c (rxn46331)